Kinetic measurements of one enzymatic reaction
Bacteroides fragilis: beta-lactamase (EC 3.5.2.6), ccrA (P25910). Source: Biochemical characterization of the metallo-beta-lactamase CcrA from Bacteroides fragilis TAL3636 (PMID 1510410).
  - forward direction; rate law Michaelis-Menten; recombinant; pH 7.2, 25 °C; kcat 53 s^-1, Km(Ceftriaxone) 7.7e-06 M
Escherichia coli: beta-lactamase (EC 3.5.2.6).
  - forward direction; pH 7, 37 °C; Km(Ceftriaxone) 8e-05 ± 1.2e-05 M, kcat 81 ± 16 s^-1, kcat/Km(Ceftriaxone) 1e+06 M^-1 s^-1
Mycobacterium tuberculosis: beta-lactamase (EC 3.5.2.6), blaC (P9WKD3). Source: Irreversible inhibition of the Mycobacterium tuberculosis beta-lactamase by clavulanate (PMID 17915954).
  - forward direction; rate law Michaelis-Menten; recombinant; kcat/Km(Ceftriaxone) 1550 ± 683.3 M^-1 s^-1, kcat 0.8167 ± 0.2833 s^-1, concentration(unknown compound) 1.7e-09 to 3e-07 M, Km(Ceftriaxone) 0.00052 ± 1.4e-05 M
Pseudomonas aeruginosa: beta-lactamase (EC 3.5.2.6), bla(BEL1) (Q3SAW3). Source: BEL-1, a novel clavulanic acid-inhibited extended-spectrum beta-lactamase, and the class 1 integron In120 in Pseudomonas aeruginosa (PMID 16127048).
  - forward direction; recombinant; pH 7, 30 °C; Km(Ceftriaxone) 3e-05 M, kcat/Km(Ceftriaxone) 8.2e+05 M^-1 s^-1, kcat 25 s^-1
Serratia fonticola: beta-lactamase (EC 3.5.2.6), P80545. Source: Characterization and amino acid sequence analysis of a new oxyimino cephalosporin-hydrolyzing class A beta-lactamase from Serratia fonticola CUV (PMID 9300809).
  - forward direction; rate law Michaelis-Menten; recombinant; pH 7, 37 °C; Km(Ceftriaxone) 2.8e-05 M, kcat/Km(Ceftriaxone) 2.215e+07 M^-1 s^-1, kcat 620 s^-1

Reaction: H2O + Ceftriaxone <-> Substituted beta-amino acid (SABIO-RK)
MetaNetX Reaction: MNXR134126